Organism: Homo sapiens

Regulation collected from pathway and interaction resources:
1. AR (Androgen receptor) induces transcription of [this gene product] [ExTRI, HTRIdb, TRRUST, DoRothEA confidence D; PMID 22194926, 20610535]
2. Small molecules without a cited paper, each acts on [this gene product]: 132971 [CancerDrugsDB]

Intercellular roles and location: intracellular, transmembrane

Target: SRD5A3
Identifier: Q9H8P0
Protein name: Polyprenal reductase